Reaction: Phosphatidylglycerol ditetradec-7-enoyl + phosphate = Phosphatidylglycerophosphate (ditetradec-7-enoyl, n-C14:1) + H2O
Not balanced or not checked.
Compounds:
- Phosphatidylglycerol ditetradec-7-enoyl (MNXM145918; seedM:cpd15537)
- phosphate (MNXM9; chebi:43474), HO4P, charge -2, SMILES [H]OP(=O)([O-])[O-]
- Phosphatidylglycerophosphate (ditetradec-7-enoyl, n-C14:1) (MNXM5271; biggM:pgp141), C34H62O13P2, charge -2, SMILES CCCCCCC=CCCCCCC(=O)OCC(COP(=O)([O-])OCC(O)COP(=O)([O-])O)OC(=O)CCCCCC=CCCCCCC
- H2O (WATER; mnx:WATER), H2O, charge 0, SMILES [H]O[H]

The same reaction in each source database:
- ModelSEED: H2O + Phosphatidylglycerophosphate ditetradec-7-enoyl = Phosphate + H+ + Phosphatidylglycerol ditetradec-7-enoyl

Names: phosphatidylglycerol phosphate phosphatase (periplasm, n-C14:1); PGPP141pp; phosphatidylglycerol phosphate phosphatase (n-C14:1); PGPP141; phosphatidylglycerophosphatase
EC numbers: 3.1.3.27 (phosphatidylglycerophosphatase)
Source identifiers: ModelSEED rxn09103, ModelSEED rxn30052
MetaNetX MNXR135935
